Curated chemical-gene interactions, Comparative Toxicogenomics Database
Organism: Bos taurus

The compound results in increased expression of mRNA:
- GSTA1, GSTA2 (PMID 10433206)

Compound: Gonadotropins (MeSH D006062)
